Resistance to RAF inhibitors
Towards a Unified Model of RAF Inhibitor Resistance. David B. Solit, et al. Cancer Discov. ;4(1):27-30. PMC4986142, Figure 1

Mechanisms of resistance to RAF inhibitors. Before exposure to RAF inhibitors, BRAFV600E-mutant tumors have hyperactivated ERK signaling. This results in negative-feedback suppression of upstream receptor tyrosine kinase signaling. In this state, expression of active RAS-GTP is low and BRAFV600E signals as a monomer, which is sensitive to RAF inhibitors. Upon treatment with vemurafenib, ERK-dependent negative feedback is rapidly downregulated, resulting in the restoration of receptor signaling, RAS activation, induction of RAF dimers, and activation of parallel signaling pathways, including the PI3K–AKT pathway. Activation of PI3K/AKT, which coregulates the expression of some downstream effectors of ERK transformation including D cyclins, results in diminished dependence of RAF signaling. This rapid adaptive response to RAF inhibition attenuates the antitumor effects of RAF inhibitors and thus may promote the selection of subclones harboring coalterations that confer higher levels of RAF inhibitor resistance. These molecular alterations include NRAS and KRAS mutations, loss of NF1 function, aberrantly spliced BRAF variants that lack the RAS binding domain, BRAF amplification, and mutations in MEK1 and MEK2, among others.

Candidate Homo sapiens genes, from OCR of the figure and alias matching: GRB2, NF1, BRAF, PTEN
